Synthesis of alpha-glucan from sucrose: reactions of human microbiome metabolites

Source: MiMeDB, the Microbial Metabolites Database

Reactions (main precursor => main product)
Sucrose => D-Fructofuranose; enzyme: Amylosucrase; found in 2 microbes, among them Neisseria polysaccharea; source RHEA